Organism: Escherichia coli K-12 MG1655
EC: 4.2.2.n1
Location: Periplasm.
General function: Involved in hydrolase activity, hydrolyzing O-glycosyl compounds
Specific function: Murein-degrading enzyme. Catalyzes the cleavage of the glycosidic bonds between N-acetylmuramic acid and N- acetylglucosamine residues in peptidoglycan. May play a role in recycling of muropeptides during cell elongation and/or cell division

Reactions
two linked disacharide tetrapeptide and tripeptide murein units (uncrosslinked, middle of chain) => N-Acetyl-D-glucosamine(anhydrous)N-Acetylmuramyl-tripeptide + N-Acetyl-D-glucosamine(anhydrous)N-Acetylmuramyl-tetrapeptide
two linked disacharide tripeptide murein units (uncrosslinked, middle of chain) => 2 N-Acetyl-D-glucosamine(anhydrous)N-Acetylmuramyl-tripeptide
two linked disacharide tetrapeptide murein units (uncrosslinked, middle of chain) => 2 N-Acetyl-D-glucosamine(anhydrous)N-Acetylmuramyl-tetrapeptide
three disacharide linked murein units (tetrapeptide crosslinked tetrapeptide (A2pm->D-ala), one uncrosslinked tetrapaptide) (middle of chain) => N-Acetyl-D-glucosamine(anhydrous)N-Acetylmuramyl-tetrapeptide + two disacharide linked murein units, tetrapeptide corsslinked tetrapeptide (A2pm->D-ala) (middle of chain)

Metabolites
N-Acetyl-D-glucosamine(anhydrous)N-Acetylmuramyl-tetrapeptide; N-Acetyl-D-glucosamine(anhydrous)N-Acetylmuramyl-tripeptide

Gene Ontology
Component: cell part; membrane; periplasmic space
Function: catalytic activity; hydrolase activity; hydrolase activity, acting on glycosyl bonds; hydrolase activity, hydrolyzing O-glycosyl compounds; lytic transglycosylase activity; transferase activity; transferase activity, transferring glycosyl groups
Process: aminoglycan metabolic process; carbohydrate metabolic process; glycosaminoglycan metabolic process; metabolic process; peptidoglycan metabolic process; polysaccharide metabolic process; primary metabolic process

References
PMID 2695826, PMID 9278503, PMID 7610040, PMID 1938883, PMID 7012834, PMID 16738553, PMID 2184239, PMID 7001368, PMID 8107871, PMID 7548026, PMID 10452894

Protein: Soluble lytic murein transglycosylase (slt, b4392, UniProt P0AGC3); also called Exomuramidase, Peptidoglycan lytic exotransglycosylase, Slt70